L-arginine degradation IX (arginine:pyruvate transaminase pathway)

Organisms with evidence: Pseudomonas aeruginosa, Pseudomonas putida, Arthrobacter sp. KUJ8602, Kluyveromyces lactis
Source: MetaCyc
The source copy stores no step order; order and directions below are inferred from shared metabolites.

Reaction steps:
1. L-arginine + pyruvate <=> 5-guanidino-2-oxopentanoate + L-alanine (EC 2.6.1.84; RXN-8956)
   enzyme: L-arginine:pyruvate transaminase, gene not recorded (protein L-arginine:pyruvate transaminase subunit); cofactors: pyridoxal 5'-phosphate
   enzyme: L-arginine:pyruvate transaminase [Pseudomonas aeruginosa], encoded by aruH
2. 5-guanidino-2-oxopentanoate + H+ => 4-guanidinobutyraldehyde + CO2 (EC 4.1.1.75; 4.1.1.75-RXN)
   enzyme: 2-ketoarginine decarboxylase, gene not recorded
   enzyme: 2-oxoarginine decarboxylase, gene not recorded; cofactors: Mn2+, thiamine diphosphate; inhibited by δ-guanidinovalerate (competitive), ε-guanidinocaproate (competitive)
   enzyme: 2-oxoarginine decarboxylase [Pseudomonas aeruginosa], encoded by aruI
3. 4-guanidinobutyraldehyde + NAD+ + H2O => 4-guanidinobutanoate + NADH + 2 H+ (EC 1.2.1.54; 1.2.1.54-RXN)
   enzyme: 4-guanidinobutyraldehyde dehydrogenase [Pseudomonas putida], encoded by PP5278 (Q88CA3)
   enzyme: 4-guanidinobutyraldehyde dehydrogenase [Pseudomonas aeruginosa], encoded by kauB (Q9HTP2)
   enzyme: guanidinobutyraldehyde dehydrogenase, gene not recorded (protein aminobutyraldehyde dehydrogenase subunit)
4. 4-guanidinobutanoate + H2O => 4-aminobutanoate + urea (EC 3.5.3.7; GUANIDINOBUTYRASE-RXN)
   enzyme: guanidinobutyrase [Arthrobacter sp. KUJ8602], encoded by gbh (Q8KZT5); cofactors: Zn2+; inhibited by thioglycolate, 5-aminopentanoate (competitive)
   enzyme: guanidinobutyrase [Pseudomonas putida], encoded by gbuA (Q88EE2); cofactors: Mn2+
   enzyme: guanidinobutyrate amidinohydrolase, gene not recorded
   enzyme: guanidinobutyrase [Kluyveromyces lactis], encoded by KlGBU1 (KLLA0F27995g)
   enzyme: guanidinobutyrase [Pseudomonas aeruginosa], encoded by gbuA (PA1421); cofactors: Mn2+
   enzyme: guanidinobutyrase, gene not recorded (protein guanidinobutyrase subunit); cofactors: Zn2+; inhibited by thioglycolate

Genes (7): aruH, aruI, PP5278, kauB, gbh, gbuA, KlGBU1

Identifier: PWY-5742
Pathway class: L-arginine Degradation
Expected taxonomic range: Pseudomonadota
